hygromycin A biosynthetic gene cluster from Streptomyces hygroscopicus subsp. hygroscopicus (MIBiG BGC0000699)

Organism: Streptomyces hygroscopicus subsp. hygroscopicus (NCBI taxon 68042)
Biosynthetic class: saccharide
Locus: AJ628642.1
Annotation: completeness unknown, quality questionable.

Compounds
- hygromycin A: C23H29NO12, 511.1690 Da; SMILES CC(=O)[C@H]1O[C@@H](OC2=C(O)C=C(\C=C(/C)C(=O)N[C@@H]3[C@H](O)[C@H]4OCO[C@H]4[C@@H](O)[C@@H]3O)C=C2)[C@@H](O)[C@@H]1O; bioactivity: antibacterial; database ids npatlas:NPA014061

Genes, in cluster order
- CAF31829.1 (164 aa, + strand): hypothetical protein
- CAF31830.1 (109 aa, + strand): hypothetical protein
- CAF31831.1 (332 aa, + strand): putative iron transport lipoprotein. predicted role: transport
- CAF31832.1 (254 aa, + strand): hypothetical protein. predicted role: biosynthetic, additional
- CAF31833.1 (348 aa, + strand): putative iron ABC transporter. predicted role: transport
- CAF31834.1 (272 aa, + strand): hypotheticl protein. predicted role: transport
- CAF31835.1 (344 aa, + strand): hypothetical protein
- CAF31836.1 (463 aa, + strand): putative transposase. predicted role: other
- hygV (CAF31837.1; 616 aa, - strand): putative hygromycin B exporter. predicted role: transport
- hygW (CAF31838.1; 604 aa, - strand): putative hygromycin B exporter. predicted role: transport
- hygA (CAF31839.1; 332 aa, + strand): hygromycin-B kinase. predicted role: biosynthetic, additional; domains APH
- hygK (CAF31840.1; 319 aa, - strand): putative NDP-heptose/hexose dehydrogenase. predicted role: biosynthetic, additional; domains RmlD_sub_bind, Polysacc_synt_2
- hygU (CAF31841.1; 162 aa, - strand): putative phosphatase. predicted role: biosynthetic, additional
- hygD (CAF31842.1; 401 aa, + strand): putative glycosyltransferase II. predicted role: biosynthetic, additional; domains Glycos_transf_1
- hygO (CAF31843.1; 287 aa, - strand): putative NDP-heptose/hexose synthase
- hygE (CAF31844.1; 339 aa, - strand): putative 3-amino-2,3-dideoxy-scyllo-inositol 1-dehydrogenase. predicted role: biosynthetic; domains ADSI-DH, ADH_N, ADH_zinc_N
- hygP (CAF31845.1; 198 aa, - strand): putative phosphoheptose isomerase
- hygX (CAF31846.1; 258 aa, - strand): putative oxidase/hydroxylase. predicted role: biosynthetic, additional; domains PhyH
- hygL (CAF31847.1; 377 aa, - strand): putative NDP-heptose aminotransferase. predicted role: biosynthetic; domains DegT_DnrJ_EryC1
- hygJ (CAF31848.1; 308 aa, - strand): putative NDP-(heptose/hexose) epimerase/ dehydrogenase. predicted role: biosynthetic, additional; domain order NAD_binding_4
- hygY (CAF31849.1; 343 aa, - strand): putative oxidoreductase. predicted role: biosynthetic, additional; domains Fer4_12
- hygF (CAF31850.1; 270 aa, - strand): putative aminocyclitol galactosyltransferase. predicted role: biosynthetic, additional; domains Glycos_transf_2, SpcFG
- hygN (CAF31851.1; 351 aa, - strand): putative heptose-(7-phosphate)-1-phosphotransferase
- hygC (CAF31852.1; 410 aa, - strand): putative 2-deoxy-scyllo-inosose synthase. predicted role: biosynthetic; domains DOIS, DHQ_synthase
- hygM (CAF31853.1; 272 aa, - strand): putative 3-N-methyltransferase
- hygS (CAF31854.1; 434 aa, - strand): putative bifunctional L-glutamine:2-deoxy ketocyclitol aminotransferase I and II. predicted role: biosynthetic; domain order Aminotran_1_2
- hygT (CAF31855.1; 182 aa, + strand): putative hygromycin B biosynthetic protein
- hygI (CAF31856.1; 163 aa, + strand): putative hygromycin B biosynthetic protein
- hygH (CAF31857.1; 168 aa, + strand): putative hygromycin B biosynthetic protein
- hygG (CAF31858.1; 392 aa, + strand): putative hygromycin B biosynthetic protein
- hygZ (CAF31859.1; 662 aa, - strand): putative transposase
- CAF31860.1 (286 aa, - strand): hypothetical protein
- CAF31861.1 (447 aa, - strand): putative DNA-binding protein

References: PMID 19362651, doi:10.1021/ja01544a032, doi:10.1002/9780470149676.ch2